cdk7
Xenopus laevis, iPTMnet

Note: the organism is that of the substrates

Substrates (phosphorylation sites) (1):
- cdk1.L (cyclin-dependent kinase 1 L homeolog): T161 (RLIMS-P); PMID 21607529
